5-S-cysteinyldopaquinone (cpd35058) in ModelSEED biochemistry

formula C12H14N2O6S, charge 0, mass 314.312; SMILES [NH3+][C@@H](CSC1=CC(C[C@H]([NH3+])C(=O)[O-])=CC(=O)C1=O)C(=O)[O-]; InChIKey HOKJXHGZPDVBLS-BQBZGAKWSA-N

MetaCyc CPD-20262

Formed in:
- Dopaquinone + Cysteinyldopa <=> L-Dopa + 5-S-cysteinyldopaquinone (rxn44970)
Consumed in:
- 5-S-cysteinyldopaquinone => H2O + H+ + 7-[(2S)-2-amino-2-carboxylatoethyl]-5-hydroxy-2H-1,4-benzothiazine-3-carboxylate (rxn47156)